Pathway figure: Targeting DNA Damage Response Pathway in Ovarian Clear Cell Carcinoma
Paper: Targeting DNA Damage Response Pathway in Ovarian Clear Cell Carcinoma. Oscar G. W. Wong, et al. Front Oncol. 2021;11:666815. PMC8560708, F1
Text mining of the figure suggests these Homo sapiens genes: XPC, PCNA, ATR, ATM, RAD51, LIG4, XRCC4

Caption: DNA damage repair (DDR) pathways and related targets for therapy. DNA damage may be caused by various environmental and endogenous stresses. Different types of DNA damage are repaired by specific signaling and repair pathways. A number of drugs that target different components of DDR pathways are approved for use or in clinical trials. NER, nucleotide excision repair; MMR, mismatch repair; BER, base excision repair; HR, homologous recombination; NHEJ, Non-homologous end-joining. Modified from (, ).
